Schematic diagram illustrating the specific cascade and signaling pathway in LPS-primed macrophages stimulated with MSU, silica, or alum salt crystals
ATP release and purinergic signaling in NLRP3 inflammasome activation. Aurélie Gombault, et al. Front Immunol. 2012;3:414. PMC3539150, F1

Schematic diagram illustrating the specific cascade and signaling pathway in LPS-primed macrophages stimulated with MSU, silica, or alum salt crystals. LPS priming induces transcription of pro-IL-1β gene and other genes in the nucleus upon activation of the transcription factor NFkB and subsequent production of pro-IL-1β protein in the cytosol (1). Particle internalization (2), fusion to lysosome (3) and further phagolysosome destabilization may lead to cathepsin leakage (4) which precedes pannexin/connexin (Panx/Conx) hemichannel and purinergic signaling-dependent intracellular ATP release (5). Extracellular ATP may act through P2X7 receptor to amplify ATP release in a P2X7 receptor-dependent way (6). ATP, UTP, or their derived degradation products such as ADP, UDP, and adenosine, generated by ecto-endonucleases, may act through an autocrine loop on other purinergic receptor P2X, P2Y, and/or P1 receptors (7) leading to NLRP3 receptor activation (8). This allows inflammasome complex formation and maturation of pro-IL-1β to IL-1β production (9) and IL-1β secretion (10).

Text mining of the figure suggests these Homo sapiens genes: PIR, IL1B, IL16
